Type: protein
Organism: Homo sapiens

Curated causal relations that act on it:
1. PPP1R14A (Protein phosphatase 1 regulatory subunit 14A) down-regulates the activity of [this protein] by binding.
  Evidence (PMID 12144526; in vitro): We conclude that ILK may activate smooth-muscle contraction both directly, via phosphorylation of myosin, and indirectly, via phosphorylation and activation of CPI-17 and PHI-1, leading to inhibition of MLCP. CPI-17 and PHI-1 thiophosphorylated by ILK at Thr(38) or Thr(57) respectively inhibited myosin light-chain phosphatase (MLCP) activity bound to myosin
2. PPP1R14B (Protein phosphatase 1 regulatory subunit 14B) down-regulates the activity of [this protein] by binding.
  Evidence (PMID 12144526; in vitro): We conclude that ILK may activate smooth-muscle contraction both directly, via phosphorylation of myosin, and indirectly, via phosphorylation and activation of CPI-17 and PHI-1, leading to inhibition of MLCP. CPI-17 and PHI-1 thiophosphorylated by ILK at Thr(38) or Thr(57) respectively inhibited myosin light-chain phosphatase (MLCP) activity bound to myosin
3. PPP1R1B (Protein phosphatase 1 regulatory subunit 1B) down-regulates the activity of [this protein] by binding.
  Evidence (PMID 10604473; Homo sapiens, neuron): DARPP-32 (dopamine and cyclic AMP-regulated phospho-protein, relative molecular mass 32,000) is converted into an inhibitor of protein phosphatase 1 when it is phosphorylated by protein kinase A (PKA) at threonine 34.

Regulated entity: PPP1CB
Identifier: P62140
Protein name: Serine/threonine-protein phosphatase PP1-beta catalytic subunit